Pathway figure: Proposed model of novel roles of AQP3 and AQP5 in tumor biology
Paper: Aquaporins as diagnostic and therapeutic targets in cancer: How far we are?. Jian Wang, et al. J Transl Med. 2015;13:96. PMC4382841, Figure 5
Text mining of the figure suggests these Homo sapiens genes: AQP3, EGFR, SRC, MTOR, CCND1

Caption: Proposed model of novel roles of AQP3 and AQP5 in tumor biology. AQP5 are exclusively selective for water while AQP3 can transport water and other small neutral solutes such as glycerol. AQP3 increases intracellular glycerol content which is transported to mitochondria to form ATP. Mitochondrial ATP formation provides energy for tumor cell proliferation. AQP3 can directly or indirectly reduce the natural degradation of HIF-1α/ HIF-2α to increase the expression of vascular endothelial growth factor (VEGF), which is a critical regulator in tumor angiogenesis and vessel maturation. AQP3 may directly or indirectly activate AKT to increase MMPs, resulting in tumor invasion. AQP5 induces activation of the epidermal growth factor receptor (EGFR), extracellular receptor kinase (ERK1/2) pathway to faciliate tumor cell proliferation and metastasis. In addition, AQP5 is phosphorylated on Ser156 and bind the the SH3 domain of Src to promote EMT activity in tumor cells. The roles of AQP3 and AQP5 in these pathways are not fully elucidated and still need further exploration.
